# panD

Organism: Escherichia coli K-12 MG1655
Source: RegulonDB 14.5
Location: 146314-146694, reverse strand
Promoter sequences: the transcription start is the capital letter

Genes in order:
1. panD (b0131): aspartate 1-decarboxylase proenzyme

Transcription units:
- panD, from promoter panDp2 (sigma70), start -60 from panD, sequence gctgacgcaaatgccgtcagatgagtagacactaaacaaaaatcgggcaatactgcgtgaGaatttcctcaaagcaggcat. Weak evidence.
- panD, from promoter panDp1, start -51 from panD, sequence aatgccgtcagatgagtagacactaaacaaaaatcgggcaatactgcgtgagaatttcctCaaagcaggcatcgcctgctt. Weak evidence.
